MNXR142984: Beta-1,3/1,4-glucan (Barley, n=4, Glc beta1->3,4 Glc) exchange

Reaction: Beta-1,3/1,4-glucan (Barley, n=4, Glc beta1->3,4 Glc) [side 1] = Beta-1,3/1,4-glucan (Barley, n=4, Glc beta1->3,4 Glc) [side 2]
Mass and charge balanced. Transport between compartments.
Compounds:
- Beta-1,3/1,4-glucan (Barley, n=4, Glc beta1->3,4 Glc) (MNXM146529; biggM:glucan4)

The same reaction in each source database:
- BiGG EX_glucan4_e (Beta-1,3/1,4-glucan (Barley, n=4, Glc beta1->3,4 Glc) exchange): Beta-1,3/1,4-glucan (Barley, n=4, Glc beta1->3,4 Glc) [model boundary] = Beta-1,3/1,4-glucan (Barley, n=4, Glc beta1->3,4 Glc) [extracellular]
